thiamine formation from pyrithiamine and oxythiamine (yeast) (MetaCyc pathway)

6 reactions in ModelSEED biochemistry, ordered through shared intermediates.

1. ADP + 4-Amino-2-methyl-5-diphosphomethylpyrimidine => ATP + 4-Amino-5-phosphomethyl-2-methylpyrimidine
  ATP:4-amino-2-methyl-5-phosphomethylpyrimidine phosphotransferase, rxn03108; EC 2.7.4.7
2. ATP + Toxopyrimidine <=> ADP + H+ + 4-Amino-5-phosphomethyl-2-methylpyrimidine
  ATP:4-amino-5-hydroxymethyl-2-methylpyrimidine 5-phosphotransferase, rxn02484; EC 2.7.1.49; dG'0 -1.3 +/- 0.5 kcal/mol (eQuilibrator)
3. H2O + 5-(2-Hydroxyethyl)-3-(4-hydroxy-2-methylpyrimidin-5-ylmethyl)-4-methylthiazolium chloride <=> H+ + 4-Methyl-5--2-hydroxyethyl-thiazole + 5-(hydroxymethyl)-2-methyl-4(1H)-pyrimidinone
  unnamed reaction, rxn46307
4. ATP + 4-Methyl-5--2-hydroxyethyl-thiazole <=> ADP + H+ + 4-Methyl-5--2-phosphoethyl-thiazole
  ATP:4-methyl-5-(2-hydroxyethyl)-thiazole 2-phosphotransferase, rxn03075; EC 2.7.1.50; dG'0 -2.8 +/- 0.5 kcal/mol (eQuilibrator)
5. H+ + 4-Methyl-5--2-phosphoethyl-thiazole + 4-Amino-2-methyl-5-diphosphomethylpyrimidine <=> PPi + Thiamine phosphate
  2-methyl-4-amino-5-hydroxymethylpyrimidine-diphosphate:4-methyl-5-(2-phosphoethyl)-thiazole 2-methyl-4-aminopyridine-5-methenyltransferase, rxn02305; EC 2.5.1.3; dG'0 -1.1 +/- 0.0 kcal/mol (openTECR)
6. H2O + Acceptor + 2-{1-[(4-Amino-2-methyl-5-pyrimidinyl)methyl]-2-methyl-1,2-dihydro-3-pyridinyl}ethanol <=> Toxopyrimidine + Donor-H2 + 2-(2-methylpyridin-3-yl)ethanol
  unnamed reaction, rxn48177

Classes: Thiamine Biosynthesis; Vitamin Biosynthesis; Cofactor, Prosthetic Group, Electron Carrier, and Vitamin Biosynthesis

Contains: hydroxymethylpyrimidine salvage